Pla2g4f, phospholipase A2, group IVF (Mus musculus)

Lipid-related gene in the LIPID MAPS Proteome Database (LMP001858). Gene ID 271844. UniProt Q50L41.

Synonyms: 4732472I07Rik; Gm647; Pla2zeta
Alternate names: cytosolic phospholipase A2 zeta; cPLA2-zeta
Map Location: 2 E5 2
EC Number: 3.1.1.4
Catalytic Activity: Phosphatidylcholine + H(2)O = 1- acylglycerophosphocholine + a carboxylate.
Enzyme Regulation: Stimulated by cytosolic Ca(2+). {ECO:0000269 PubMed:15866882}.
Function: Calcium-dependent phospholipase A2 that selectively hydrolyzes glycerophospholipids in the sn-2 position. Has higher enzyme activity for phosphatidylethanolamine than phosphatidylcholine. {ECO:0000269 PubMed:15866882}.
Similarity: Contains 1 C2 domain. {ECO:0000255 PROSITE- ProRule:PRU00041}.
Similarity: Contains 1 PLA2c domain. {ECO:0000255 PROSITE- ProRule:PRU00555}.
Subcellular Location: Cytoplasm, cytosol {ECO:0000269 PubMed:15866882}. Lysosome membrane {ECO:0000305}; Peripheral membrane protein {ECO:0000305}; Cytoplasmic side {ECO:0000305}. Note=Translocates to lysosomal membranes in a calcium-dependent fashion.
Tissue Specificity: Strongly expressed in thyroid, expressed at intermediate level in stomach and at very low level in large intestine and prostate. {ECO:0000269 PubMed:15866882}.
KEGG pathways: Inflammatory mediator regulation of TRP channels; Oxytocin signaling pathway; Platelet activation; Ras signaling pathway
GO function: calcium-dependent phospholipase A2 activity (IDA); lysophospholipase activity (IDA); metal ion binding (IEA); phospholipase A2 activity (IDA)
GO process: arachidonic acid secretion (IDA); cellular response to antibiotic (IDA); cellular response to organic cyclic compound (IDA); fatty acid transport (IDA); phospholipid catabolic process (IEA); prostaglandin biosynthetic process (IDA)
GO component: cytoplasm (IDA); cytosol (IDA); lysosome (IEA); ruffle membrane (IDA); vesicle (IDA)
Domains: Acyl transferase/acyl hydrolase/lysophospholipase; C2 domain; Lysophospholipase, catalytic domain